Bach1: innate immunity interactions
Curated in InnateDB. Organism: Mus musculus.

Bach1 interacts with Hbb-b2 (physical association; Hbb-b2 dna). chromatin immunoprecipitation assays, erythroid progenitor cell, erythroleukemia cell line, PMID 19966288